dTDP-3,4-didehydro-2,6-dideoxy-alpha-D-glucose 3-reductase
Rhea reaction RHEA:44624

Enzyme classification: EC 1.1.1.384, dTDP-3,4-didehydro-2,6-dideoxy-alpha-D-glucose 3-reductase
Equation: dTDP-4-dehydro-2,6-dideoxy-alpha-D-glucose + NADP(+) = dTDP-3,4-didehydro-2,6-dideoxy-alpha-D-glucose + NADPH + H(+)
Left side:
- dTDP-4-dehydro-2,6-dideoxy-alpha-D-glucose [dTDP-4-dehydro-2,6-dideoxy-α-D-glucose(2−)]: CHEBI:84537; formula C16H22N2O14P2, charge -2; SMILES Cc1cn([C@H]2C[C@H](O)[C@@H](COP(=O)([O-])OP(=O)([O-])O[C@@H]3C[C@@H](O)C(=O)[C@@H](C)O3)O2)c(=O)[nH]c1=O
- NADP(+) [NADP(3−)]: CHEBI:58349; formula C21H25N7O17P3, charge -3; SMILES NC(=O)c1ccc[n+]([C@@H]2O[C@H](COP(=O)([O-])OP(=O)([O-])OC[C@H]3O[C@@H](n4cnc5c(N)ncnc54)[C@H](OP(=O)([O-])[O-])[C@@H]3O)[C@@H](O)[C@H]2O)c1
Right side:
- dTDP-3,4-didehydro-2,6-dideoxy-alpha-D-glucose [dTDP-3,4-didehydro-2,6-dideoxy-α-D-glucose(2−)]: CHEBI:84540; formula C16H20N2O14P2, charge -2; SMILES Cc1cn([C@H]2C[C@H](O)[C@@H](COP(=O)([O-])OP(=O)([O-])O[C@@H]3CC(=O)C(=O)[C@@H](C)O3)O2)c(=O)[nH]c1=O
- NADPH [NADPH(4−)]: CHEBI:57783; formula C21H26N7O17P3, charge -4; SMILES NC(=O)C1=CN([C@@H]2O[C@H](COP(=O)([O-])OP(=O)([O-])OC[C@H]3O[C@@H](n4cnc5c(N)ncnc54)[C@H](OP(=O)([O-])[O-])[C@@H]3O)[C@@H](O)[C@H]2O)C=CC1
- H(+) [hydron]: CHEBI:15378; formula H, charge 1; SMILES [H+]
Reaction SMILES (left to right): CC1=CN([C@H]2C[C@H](O)[C@@H](COP(=O)([O-])OP(=O)([O-])O[C@@H]3C[C@@H](O)C(=O)[C@@H](C)O3)O2)C(=O)NC1=O.NC(=O)C1=CC=C[N+]([C@@H]2O[C@H](COP(=O)([O-])OP(=O)([O-])OC[C@H]3O[C@@H](N4C=NC5=C4N=CN=C5N)[C@H](OP(=O)([O-])[O-])[C@@H]3O)[C@@H](O)[C@H]2O)=C1>>CC1=CN([C@H]2C[C@H](O)[C@@H](COP(=O)([O-])OP(=O)([O-])O[C@@H]3CC(=O)C(=O)[C@@H](C)O3)O2)C(=O)NC1=O.NC(=O)C1=CN([C@@H]2O[C@H](COP(=O)([O-])OP(=O)([O-])OC[C@H]3O[C@@H](N4C=NC5=C4N=CN=C5N)[C@H](OP(=O)([O-])[O-])[C@@H]3O)[C@@H](O)[C@H]2O)C=CC1.[H+]
Status: approved, chemically balanced.
Cross-references: MetaCyc RXN-16262; KEGG R05526
Comment: Published in: "Mechanism of the 2-deoxygenation step in the biosynthesis of the deoxyhexose moieties of the antibiotics granaticin and oleandomycin." Draeger G., Park S.-H.H., Floss H.G. J. Am. Chem. Soc. 121:2611-2612(1999)

Enzymes curated in Swiss-Prot (4 proteins, 4 organisms):
- Actinomadura kijaniata (Actinomadura namibiensis): KijD10, dTDP-3,4-didehydro-2,6-dideoxy-alpha-D-glucose 3-reductase (B3TMR8; experimental; PMID:21598943)
- Saccharopolyspora spinosa: spnN, dTDP-3,4-didehydro-2,6-dideoxy-alpha-D-glucose 3-reductase (Q9ALN5; experimental; PMID:18345667)
- Streptomyces antibioticus: oleW, dTDP-3,4-didehydro-2,6-dideoxy-alpha-D-glucose 3-reductase (Q9RR32; experimental)
- Streptomyces violaceoruber: gra-orf26, dTDP-3,4-didehydro-2,6-dideoxy-alpha-D-glucose 3-reductase (Q9ZA33; experimental)

Literature: PMID:18345667, PMID:21598943, PMID:10770761, PMID:11932454
